One subsystem of Haecon_GEMv05, a genome-scale metabolic model of Haemonchus contortus: 17 reactions and 9 genes.

reaction | equation | compartment | EC | gene rule | PMID
MAR03240 | (13Z)-eicosenoyl-CoA + FAD -> FADH2 + trans,cis-2,13-eicosadienoyl-CoA | mitochondria | 1.3.8.7, 1.3.8.8, 1.3.8.9, 1.3.99.- | V3C99_001197 or V3C99_013637 | -
MAR03241 | H2O + trans,cis-2,13-eicosadienoyl-CoA -> 3(S)-hydroxy-13-cis-eicosenoyl-CoA | mitochondria | 4.2.1.17 | V3C99_005832 | -
MAR03242 | 3(S)-hydroxy-13-cis-eicosenoyl-CoA + NAD+ -> 3-oxo-13-cis-eicosenoyl-CoA + H+ + NADH | mitochondria | 1.1.1.35, 1.1.1.211 | V3C99_005832 and V3C99_009075 and V3C99_018939 | -
MAR03243 | 3-oxo-13-cis-eicosenoyl-CoA + CoA -> acetyl-CoA + cis-vaccenoyl-CoA | mitochondria | 2.3.1.16, 1.1.1.211 | V3C99_000507 and V3C99_002456 and V3C99_005832 | -
MAR03244 | cis-vaccenoyl-CoA + FAD -> FADH2 + trans,cis-octadeca-2,11-dienoyl-CoA | mitochondria | 1.3.8.7, 1.3.8.8, 1.3.8.9, 1.3.99.- | V3C99_001197 or V3C99_013637 | -
MAR03245 | H2O + trans,cis-octadeca-2,11-dienoyl-CoA -> (S)-3-hydroxy-11-cis-octadecenoyl-CoA | mitochondria | 4.2.1.17 | V3C99_005832 | -
MAR03246 | (S)-3-hydroxy-11-cis-octadecenoyl-CoA + NAD+ -> 3-oxo-11-cis-octadecenoyl-CoA + H+ + NADH | mitochondria | 1.1.1.35, 1.1.1.211 | V3C99_005832 and V3C99_009075 and V3C99_018939 | -
MAR03247 | 3-oxo-11-cis-octadecenoyl-CoA + CoA -> acetyl-CoA + palmitoleoyl-CoA | mitochondria | 2.3.1.16, 1.1.1.211 | V3C99_000507 and V3C99_002456 and V3C99_005832 | -
MAR03250 | FAD + palmitoleoyl-CoA -> FADH2 + trans,cis-hexadeca-2,9-dienoyl-CoA | mitochondria | 1.3.8.7, 1.3.8.8, 1.3.8.9, 1.3.99.- | V3C99_001197 or V3C99_013637 | 1047780, 8973539, 11135616
MAR03252 | H2O + trans,cis-hexadeca-2,9-dienoyl-CoA -> (S)-3-hydroxypalmitoleoyl-CoA | mitochondria | 4.2.1.17 | V3C99_005832 | 9920399, 10407780, 9568246, 7923814
MAR03254 | (S)-3-hydroxypalmitoleoyl-CoA + NAD+ -> 3-oxopalmitoleoyl-CoA + H+ + NADH | mitochondria | 1.1.1.35, 1.1.1.211 | V3C99_005832 and V3C99_009075 and V3C99_018939 | 7923814, 8319713, 11427448, 9920399
MAR03256 | 3-oxopalmitoleoyl-CoA + CoA -> (7Z)-tetradecenoyl-CoA + acetyl-CoA | mitochondria | 2.3.1.16, 1.1.1.211 | V3C99_000507 and V3C99_002456 and V3C99_005832 | 7923814, 9920399, 9568246
MAR03258 | (7Z)-tetradecenoyl-CoA + FAD -> FADH2 + trans,cis-myristo-2,7-dienoyl-CoA | mitochondria | 1.3.8.7, 1.3.8.8, 1.3.8.9, 1.3.99.- | V3C99_001197 or V3C99_013637 | 1047780, 8973539, 11135616
MAR03260 | H2O + trans,cis-myristo-2,7-dienoyl-CoA -> cis-(3S)-hydroxytetradec-7-enoyl-CoA | mitochondria | 4.2.1.17 | V3C99_005832 | 9568246, 7923814, 9920399, 10407780
MAR03262 | cis-(3S)-hydroxytetradec-7-enoyl-CoA + NAD+ -> 3-oxomyrist-7-enoyl-CoA + H+ + NADH | mitochondria | 1.1.1.35, 1.1.1.211 | V3C99_005832 and V3C99_009075 and V3C99_018939 | 8319713, 11427448, 9920399, 7923814
MAR03264 | 3-oxomyrist-7-enoyl-CoA + CoA -> (5Z)-dodecenoyl-CoA + acetyl-CoA | mitochondria | 2.3.1.16, 1.1.1.211 | V3C99_000507 and V3C99_002456 and V3C99_005832 | 9920399, 9568246, 7923814
3-cis-Dodecenoyl-CoA delta3-cis-delta2-trans-isomerase | (2E)-dodecenoyl-CoA <-> (5Z)-dodecenoyl-CoA | mitochondria | 5.3.3.8, 5.3.3.- | V3C99_011883 or V3C99_013502 | 8486162

Subsystem: Beta oxidation of unsaturated fatty acids (n-7) (mitochondrial)